MNXR136113: Octadecynoate (n-C18:2) transport in via uniport

Reaction: octadecynoic acid (MNXM65318) [side 1] = octadecynoic acid (MNXM65318) [side 2]
Mass and charge balanced. Transport between compartments.
Compounds:
- octadecynoic acid (MNXM65318; chebi:36034)

The same reaction in each source database:
- ModelSEED rxn09667 (Octadecynoate (n-C18:2) transport in via uniport; OCDCYAt): octadecynoate [outside] = octadecynoate [inside]
